Organism: Homo sapiens
Source: Surfaceome, functional category of intercellular communication
Parent category: transporter

Members (12):
- SLCO1A2, SLCO1B1, SLCO1B3, SLCO1B7, SLCO1C1, SLCO2A1, SLCO2B1, SLCO3A1, SLCO4A1, SLCO4C1, SLCO5A1, SLCO6A1

Category: slco